A drug

## Properties
- Formula: C6430H9920N1720O2000S42
- Exact mass: 144575.5678
- Mol weight: 144664.70
- Type: Peptide Monoclonal antibody
- Sequence: (Heavy chain) QVQLVESGGG VVQPGRSLRL SCTASGFTFS HYGMYWVRQA PGKGLEWVAV IWYDGSYEYN ADSVKGRFTI SRDNSKNTLY LQMNSLRAED TAVYYCARDR VGLFDYWGQG TLVTVSSAST KGPSVFPLAP SSKSTSGGTA ALGCLVKDYF PEPVTVSWNS GALTSGVHTF PAVLQSSGLY SLSSVVTVPS SSLGTQTYIC NVNHKPSNTK VDKRVEPKSC DKTHTCPPCP APELLGGPSV FLFPPKPKDT LMISRTPEVT CVVVDVSHED PEVKFNWYVD GVEVHNAKTK PREEQYNSTY RVVSVLTVLH QDWLNGKEYK CKVSNKALPA PIEKTISKAK GQPREPQVYT LPPSREEMTK NQVSLTCLVK GFYPSDIAVE WESNGQPENN YKTTPPVLDS DGSFFLYSKL TVDKSRWQQG NVFSCSVMHE ALHNHYTQKS LSLSPGK (Light chain) EIVLTQSPGT LSLSPGERAT LSCRASQSIS SSYLAWYQQK PGQAPRLLIY GPSSRATGIP DRFSGSGSGT DFTLTISRLE PEDFAVYYCQ QYAGSLTFGP GTKVDIKRTV AAPSVFIFPP SDEQLKSGTA SVVCLLNNFY PREAKVQWKV DNALQSGNSQ ESVTEQDSKD STYSLSSTLT LSKADYEKHK VYACEVTHQG LSSPVTKSFN RGEC (Disulfide bridge: H22-H96, H144-H200, H220-L214, H226-H'226, H229-H'229, H261-H321, H367-H425, H'22-H'96, H'144-H'200, H'220-L'214, H'261-H'321, H'367-H'425, L23-L89, L134-L194, L'23-L'89, L'134-L'194)

## Efficacy
- Antineoplastic

## Targets
- IL8

## Pathways of the targets
- Cytokine-cytokine receptor interaction (hsa04060)
- Chemokine signaling pathway (hsa04062)
- NF-kappa B signaling pathway (hsa04064)
- Cellular senescence (hsa04218)

This drug is Adakitug (USAN).
KEGG drug D12656

## Classification
- Target-based classification of drugs > Signaling molecules and receptors > Cytokines > Interleukins > IL8

## Cross-references
- CAS: 2837159-88-1
- PubChem: 497621069
